moxestrol
Mus musculus, Comparative Toxicogenomics Database, MeSH C011310

Interactions in context:
- alisol B 23-acetate inhibits the reaction [moxestrol results in increased secretion of ALPL protein] (PMID 26040663)
